Temporal differences in activation of IL6 signaling after APAP300 and PHX
Comparison of Liver Regeneration after Partial Hepatectomy and Acetaminophen-induced Acute Liver Failure: A Global Picture Based on Transcriptome Analysis. Bharat Bhushan, et al. Food Chem Toxicol. ;139:111186-111186. PMC7687355, F6

Ingenuity Pathway Analysis (IPA) of microarray data showing (A) predicted inhibition of IL6 signaling at 3 hr and (B) activation at 24 hr after APAP 300 compared to PHX, based on downstream gene expression profile. As shown in , IL6 was activated as early as 3 hr after PHX, while activation was delayed (starting from 12 hr) after APAP300. Positive or negative z-score (absolute z-score > 2 considered as significant) represents predicted activation or inhibition of upstream regulator based on expression profile of downstream genes. p-values signifies extent of overlap between set of downstream target genes of a upstream regulator in dataset compared to all known downstream target genes of that upstream regulator in the reference genome. (red shapes: upregulated genes; green shapes: downregulated genes with intensity of color reflecting extent of upregulation or downregulation; blue center shape: predicted inhibition; orange center shape: predicted activation)

Text mining of the figure suggests these Homo sapiens genes: CXCL13, CEBPD, SLC39A14, SNX10, STEAP4, TNFRSF1B, IL6, CEBPB, CDKN1A, STAT3, EGFR, CSF2RB, IGFBP1, LGALS1
